One subsystem of OptFlux repository model iRsp1095, a genome-scale metabolic model of an organism that the file does not name: 2 reactions.

reaction | equation | compartment | EC | gene rule | PMID
UDP-sulfoquinovose synthase | Sulfite + UDP-glucose + H <=> H2O + UDP-6-sulfoquinovose | cytosol | - | - | -
SQDG synthase | 1,2-Diacyl-sn-glycerol + UDP-6-sulfoquinovose <=> UDP + 2 H + Sulfoquinovosyldiacylglycerol | cytosol | - | - | -

Subsystem: Sulfolipid biosynthesis